OptFlux repository model iCyp752: tetrahydropteridine recycling
Organism: an organism that the file does not name
2 reactions and 1 gene.
The model file names no subsystems; reactions are grouped by the subsystem or pathway that their identifiers have in BiGG, VMH, KEGG or MetaCyc, so a group may be only a fragment of its pathway.

reaction | equation | compartment | EC | gene rule | PMID
5,6,7,8-tetrahydropteridine:NADPH+ oxidoreductase | NADP + Tetrahydropteridine => H+ + NADPH + Dihydropteridine | cytosol | 1.5.1.34 | PCC8801_0109 | -
5,6,7,8-tetrahydropteridine:NADH+ oxidoreductase | NAD + Tetrahydropteridine => NADH + H+ + Dihydropteridine | cytosol | 1.5.1.34 | PCC8801_0109 | -